Detoxification of methylglyoxal formed spontaneously from glycolysis or Calvin cycle during stress by glyoxalase pathway involving Glyoxalases I (Gly I) and II (Gly II) to help reduce glutathione (GSH)
Comparative analysis of glyoxalase pathway genes in Erianthus arundinaceus and commercial sugarcane hybrid under salinity and drought conditions. Vadakkancherry Mohanan Manoj, et al. BMC Genomics. 2019;19(Suppl 9):986. PMC7402403, Fig. 1

Detoxification of methylglyoxal formed spontaneously from glycolysis or Calvin cycle during stress by glyoxalase pathway involving Glyoxalases I (Gly I) and II (Gly II) to help reduce glutathione (GSH). A novel Glyoxalase III (Gly III) enzyme catalyzing a single step reaction was recently discovered. AGEs: advanced glycation end-product residues; GSH: glutathione; ROS: reactive oxygen species. Methylglyoxal is also referred to as pyruvaldehyde or 2-oxopropanal
